# C1a-C2a:*-*:C2c-C2c; C1b-C1x:C2b+*-*+C1z:C1b-C1x; C1z-C1z:O2x+*-*+C1y:C1a+C1a+C1y-C1a+C1a+C1y; C2b-C1y:*-C1y:C1b+C2c-C1x+C1z; C2b-C1y:*-C1y:C1b+C2c-C1x+C2c; C2b-C1y:*-C1z:C1b+C2c-C1x+C1z; C2b-C1y:*-C1z:C1b+C2c-C1x+C1z; C2b-C1y:C1b+*+*-*+C1y+C1y:C2c-C1z; C2c-C1z:*-C1x:C1a+C1b+C2b-C1a+C1x+C1y; C2c-C1z:*-C1y:C1a+C1b+C2b-C1a+C1x+C1y; C2c-C1z:*-C1z:C1a+C1b+C2b-C1a+C1x+C1y; C2c-C1z:*-C1z:C1a+C1b+C2b-C1a+C1x+C1y; O2x-O1a:C1z-*:C1y-C1y
KEGG reaction class RC01864 (atom-type changes at the reaction centre, the different atoms and the matched atoms)

[Substrate-product pairs]
* (S)-2,3-Epoxysqualene / Lupeol

[Reactions]
* (S)-2,3-Epoxysqualene <=> Lupeol (R06466)

[Pathways]
* Sesquiterpenoid and triterpenoid biosynthesis (rn00909)
* Biosynthesis of secondary metabolites (rn01110)

[Orthologs]
* lupeol synthase 2 [EC:5.4.99.39 5.4.99.40 5.4.99.41] (K15815)
* lupeol synthase 1 [EC:4.2.1.128 5.4.99.41] (K15816)
* lupeol synthase [EC:5.4.99.41] (K20659)
